AMP biosynthesis via de novo pathway in Coprinopsis cinerea (strain Okayama-7 / 130 / ATCC MYA-4618 / FGSC 9003) (Inky cap fungus) (Hormographiella aspergillata)

Class: Purine metabolism

Sub-pathway: AMP from IMP
Step 1 of 2: Adenylosuccinate synthetase, gene CC1G_10072, UniProt A8NDT2, EC 6.3.4.4
  IMP + L-aspartate + GTP = N(6)-(1,2-dicarboxyethyl)-AMP + GDP + phosphate + 2 H(+) [RHEA:15753]
  Cofactors: Mg(2+)
  Location: Cytoplasm
  Evidence for the pathway: by sequence model
